ERCC5: innate immunity interactions
Curated in InnateDB. Organism: Homo sapiens.

- Complex of 3 interactors (physical association). anti bait coimmunoprecipitation, fibroblast of lung, embryonic fibroblast cell line, PMID 22954786
- ERCC5 interacts with EP300 (physical association). anti bait coimmunoprecipitation, fibroblast of lung, embryonic fibroblast cell line, PMID 22954786
- ERCC5 physically interacts with ERCC3 (physical interaction). anti tag coimmunoprecipitation, PMID 8652557
- ERCC5 physically interacts with SQSTM1 (physical interaction). anti tag coimmunoprecipitation, PMID 8652557